Ortholog: thrombospondin-related anonymous protein
KEGG ortholog K13837
Symbol: TRAP

## Pathways
  Malaria (map05144)

## References
  Robson KJ et al. A highly conserved amino-acid sequence in thrombospondin, properdin and in proteins from sporozoites and blood stages of a human malaria parasite. Nature 335:79-82 (1988) PMID:3045563
